AVPR1B
Type: protein
Organism: Homo sapiens
Identifier: P47901
Protein name: Vasopressin V1b receptor

Curated causal relations that act on it:
- vasopressin (small molecule) up-regulates the activity of AVPR1B by chemical activation.
  Evidence (PMID 31160049; Homo sapiens, HEK-293A cell; Ligand-GPCR dataset): Here we systematically quantified ligand-induced interactions between 148 GPCRs and all 11 unique G alpha subunit C-termini. For each receptor, we probed chimeric G alpha subunit activation via a transforming growth factor-alpha (TGF alpha) shedding response in HEK293 cells lacking endogenous Gq/11- and G12/13- signaling.   We defined positive coupling if any member of the subfamily scored LogRAi ≥ -1 and negative coupling if all of the members scored LogRAi < -1 (Figure 3A-B). ROC analysis gives AUC = 0.78 (Figure S4A) when considering high-confidence known coupling data and suggested a threshold of LogRAi ≥ -1.0 for defining true couplings.   The score associated to this interaction has a LogRAi ≥ -1.0.